Target: TAF7L
Organism: Homo sapiens
Identifier: Q5H9L4
Protein name: Transcription initiation factor TFIID subunit 7-like

Regulation collected from pathway and interaction resources:
Binding partners, no direction known: TBP [HPRD, SPIKE; PMID 12665565, 16713569]

Intercellular roles and location: intracellular